Text mining of the figure suggests these Homo sapiens genes: APC, CD28, ZAP70

Caption: Ligation of PD-1 with its ligands results in recruitment of SHPs to the phosphorylated ITSM domain where they become functionally active. ZAP70 associates with the CD3-zeta chain and PI3K associates with the CD28 cytoplasmic tail upon TCR stimulation and CD28 ligation. ZAP70 is an adaptor protein that recruits and stabilizes a kinase complex to initiate the ERK/MAPK pathway. PI3K serves as the initial kinase in the AKT pathway. Active SHP-1/2 dephosphorylate ZAP70 and PI3K; thus, inhibiting these kinase pathways and preventing T cell activity, proper metabolic activity, T cell survival, and proliferation.
Paper: Check Point Inhibitors and Their Role In Immunosuppression In Sepsis. Michelle E. Wakeley, et al. Crit Care Clin. ;36(1):69-88. PMC6863093, F2
Pathway figure: PD-1 exerts intrinsic suppression of T cell activity proximal to the TCR:
